CPD3DJ-82 (cpd26597) in ModelSEED biochemistry

formula C19H38NO3R, charge 0; SMILES *C(=O)N[C@@H](CO)[C@H](O)CCCCCCCCCCCCCCC

Synonyms: a dihydroceramide (C18); a plant ceramide (I); an N-acylsphinganine (C18); an octadecadihydroceramide

MetaCyc CPD3DJ-82

Formed in:
- Sphinganine + Fatty-Acyl-CoA <=> CoA + H+ + CPD3DJ-82 (rxn26727)
- Sphinganine + ACYL-COA <=> CoA + H+ + CPD3DJ-82 (rxn44771)
Consumed in:
- CPD3DJ-82 <=> 2 H+ + Ceramides (rxn26726)
- CPD3DJ-82 + L-1-phosphatidyl-inositols <=> 1,2-Diacyl-sn-glycerol + Inositolphosphoryl-Ceramides (rxn41363)
- H2O + H+ + CPD3DJ-82 <=> Sphinganine + Carboxylates (rxn42883)
- UDP-glucose + CPD3DJ-82 <=> UDP + H+ + Glucosyl-acyl-sphinganines (rxn43727, EC 2.4.1.80)
- O2 + 2 H+ + CPD3DJ-82 + 2 FERROCYTOCHROME-B5 <=> H2O + 2 FERRICYTOCHROME-B5 + Phytoceramides (rxn45061)
- O2 + 2 H+ + CPD3DJ-82 + 2 FERROCYTOCHROME-B5 <=> H2O + 2 FERRICYTOCHROME-B5 + Alpha-hydroxydihydroceramides (rxn45694, EC 1.14.18.7)
- ATP + CPD3DJ-82 <=> ADP + H+ + Plant-Ceramide-Phosphate (rxn46159)
- O2 + 2 H+ + CPD3DJ-82 + 2 FERROCYTOCHROME-B5 <=> 2 H2O + Ceramide + 2 FERRICYTOCHROME-B5 (rxn47461)
- CPD3DJ-82 + O-Glucosylsterols <=> Sterols + Glucosyl-acyl-sphinganines (rxn47727)
- O2 + 2 H+ + CPD3DJ-82 + 2 FERROCYTOCHROME-B5 <=> H2O + Ceramide II + 2 FERRICYTOCHROME-B5 (rxn57616)